#; xylAB

Organism: Bacillus subtilis 168
Source: DBTBS 4.1

Genes; Synonyms; Direction; Genome position; function, COG ID and conserved groups, where given
xylA; +; 1891908..1893245; COG2115G; xylA-BAC
xylB; yncA; +; 1893396..1894895; COG1070G
Operon evidence: Genome analysis
Reference: Jacob S, et al. (1991)
Comments:
Binding factor
Regulation; Location; Absolute position; Binding seq.(cis-element); Experimental evidence
CcpA; Negative; +132:+161; 1891935..1891964; AACTATTTTGGAAGCGCAAACAAAGTGGTT
Gartner D, et al. (1988): RG Jacob S, et al. (1991): RG DP Kraus A, et al. (1994): SDM DP RG Chauvaux S, et al. (1998): DB RG Kim JH, et al. (2005): PE FT
CcpB; Negative; ND; ND; ND
Gartner D, et al. (1988): RG Chauvaux S, et al. (1998): DB RG
SigA; Promoter; -44:+18; 1891760..1891821; CTAAAAAAAATATTGAAAATACTGACGAGGTTATATAAGATGAAAATAAGTTAGTTTGTTTA
Hastrup S (1988): Genetics and biotechnology of Bacilli, vol.2 p.79-83: S1 Gartner D, et al. (1988): S1
XylR; Negative; -5:+35; 1891802..1891841; AAAATAAGTTAGTTTGTTTAAACAACAAACTAATAGGTGA
Hastrup S (1988): Genetics and Biotechnology of Bacilli, Vol. 2, pp. 79-83: HM Gartner D, et al. (1988): RG HM Kreuzer P, et al. (1989): DP RG DB Gartner D, et al. (1992): SDM GS FT RG Dahl MK, et al. (1994): GS FT SDM Dahl MK, et al. (1994): GS
Terminator sequence; Absolute position; Position from stop codon; Free energy [kcal/mol]
Downstream of
AAATAACCCCTCACATTGACGTGAAGGGGTGTTTTTTATTGTTACT >>>>>>>>> <<<<<<<<<<
xylB
